MNXR133331: glucose-6-phosphate isomerase

Reaction: 3-Deoxy-3-fluoro-D-fructose 6-phosphate (MNXM166157) = 3-Deoxy-3-fluoro-D-glucose 6-phosphate (MNXM166158)
Not balanced or not checked.
Compounds:
- 3-Deoxy-3-fluoro-D-fructose 6-phosphate (MNXM166157; sabiorkM:21368)
- 3-Deoxy-3-fluoro-D-glucose 6-phosphate (MNXM166158; sabiorkM:21369)
EC numbers: 5.3.1.9 (glucose-6-phosphate isomerase)

The same reaction in each source database:
- SABIO-RK 7260: 3-Deoxy-3-fluoro-D-glucose 6-phosphate = 3-Deoxy-3-fluoro-D-fructose 6-phosphate
